Compound: Tomentosin
KEGG compound C09562

## Properties
Formula: C15H20O3
Exact mass: 248.1412
Mol weight: 248.32

## Classification
Lipids > PR  Prenol lipids > PR01 Isoprenoids > PR0103 C15 isoprenoids (sesquiterpenes) > PR010339 Xanthane sesquiterpenoids
Phytochemical compounds > Terpenoids > Sesquiterpenoids (C15) > Guaianolide

## Cross-references
CAS: 33649-15-9
PubChem: 11753
KNApSAcK: C00003376
NIKKAJI: J146.457D
